A lipid-related gene of Mus musculus (LIPID MAPS Proteome Database).

GO function: acetylcholine receptor regulator activity (IMP); protein farnesyltransferase activity (IEA); protein geranylgeranyltransferase activity (IEA)
GO process: neuromuscular junction development (IMP); neurotransmitter receptor metabolic process (IMP); positive regulation of deacetylase activity (IEA); positive regulation of tubulin deacetylation (IEA); protein farnesylation (IEA); protein geranylgeranylation (IEA); regulation of receptor activity (IMP); skeletal muscle acetylcholine-gated channel clustering (IDA)
GO component: CAAX-protein geranylgeranyltransferase complex (IEA); microtubule associated complex (IEA); protein farnesyltransferase complex (IEA)
Domains: Protein prenyltransferase, alpha subunit

Name of this entry: Fnta, farnesyltransferase, CAAX box, alpha (Mus musculus).